Reaction: a trans-2-enoyl-[acyl-carrier protein] + NADPH = NADP(+) + Acyl-[acyl-carrier protein]
Not balanced or not checked.
Compounds:
- a trans-2-enoyl-[acyl-carrier protein] (MNXM162559; metacycM:TRANS-D2-ENOYL-ACP), C18H28N3O9PS*3, charge -1, SMILES [*]C/C=C/C(=O)SCCNC(=O)CCNC(=O)[C@H](O)C(C)(C)COP(=O)([O-])OC[C@H](N[*])C([*])=O
- NADPH (MNXM738702; chebi:57783), C21H26N7O17P3, charge -4, SMILES NC(=O)C1=CN([C@@H]2O[C@H](COP(=O)([O-])OP(=O)([O-])OC[C@H]3O[C@@H](N4C=NC5=C4N=CN=C5N)[C@H](OP(=O)([O-])[O-])[C@@H]3O)[C@@H](O)[C@H]2O)C=CC1
- NADP(+) (MNXM5; chebi:58349), C21H25N7O17P3, charge -3, SMILES NC(=O)C1=CC=C[N+]([C@@H]2O[C@H](COP(=O)([O-])OP(=O)([O-])OC[C@H]3O[C@@H](N4C=NC5=C4N=CN=C5N)[C@H](OP(=O)([O-])[O-])[C@@H]3O)[C@@H](O)[C@H]2O)=C1
- Acyl-[acyl-carrier protein] (MNXM729096; seedM:cpd11628)

The same reaction in each source database:
- ModelSEED: NADP + Acyl-[acyl-carrier protein] = NADPH + H+ + trans-2,3-Dehydroacyl-[acyl-carrier protein]

Names: Acyl-[acyl-carrier protein]:NADP+ oxidoreductase; Acyl-[acyl-carrier protein]:NADP+ oxidoreductase (A-specific); NADPH 2-enoyl Co A reductase; R01404; acyl-ACP dehydrogenase; acyl-[acyl-carrier protein]:NADP+ oxidoreductase; acyl-[acyl-carrier protein]:NADP+ oxidoreductase (B-specific); acyl-[acyl-carrier-protein]:NADP+ oxidoreductase (B-specific); enoyl acyl-carrier-protein reductase; enoyl-ACP reductase; enoyl-[acyl-carrier-protein] reductase (NADPH, B-specific); reductase, enoyl-[acyl carrier protein] (reduced nicotinamide adenine dinucleotide phosphate); 1.3.1.10-RXN.d; enoyl-[acyl-carrier-protein] reductase (NADPH, Si-specific); enoyl-[acyl-carrier-protein] reductase; enoyl-[acyl-carrier-protein] reductase (NADPH, Re-specific)
EC numbers: 1.3.1.10 (enoyl-[acyl-carrier-protein] reductase (NADPH, Si-specific)); 1.3.1.104 (enoyl-[acyl-carrier-protein] reductase); 1.3.1.39 (enoyl-[acyl-carrier-protein] reductase (NADPH, Re-specific))
Source identifiers: ModelSEED rxn05995, ModelSEED rxn37889
MetaNetX MNXR147292
